# CACNA2D3
Organism: Homo sapiens
Identifier: Q8IZS8
Protein name: Voltage-dependent calcium channel subunit alpha-2/delta-3

Regulation collected from pathway and interaction resources:
Signalling regulators without a cited paper, each acts on CACNA2D3: ATM [SPIKE]

Intercellular roles and location: intracellular, ion channel, plasma membrane transmembrane, transmembrane, transmembrane predicted, transporter